Organism: Opitutus terrae (strain DSM 11246 / JCM 15787 / PB90-1)

Sub-pathway: (S)-dihydroorotate from bicarbonate
Step 2 of 3: Aspartate carbamoyltransferase catalytic subunit, gene pyrB (Oter_2512), UniProt B1ZT05, EC 2.1.3.2
  carbamoyl phosphate + L-aspartate = N-carbamoyl-L-aspartate + phosphate + H(+) [RHEA:20013]
  Evidence for the pathway: by sequence model

Sub-pathway: UMP from orotate
Step 2 of 2: Orotidine 5'-phosphate decarboxylase, gene pyrF (Oter_2441), UniProt B1ZSC4, EC 4.1.1.23
  orotidine 5'-phosphate + H(+) = UMP + CO2 [RHEA:11596]
  Evidence for the pathway: by sequence model

Pathway: UMP biosynthesis via de novo pathway (pyrimidine metabolism) in Opitutus terrae (strain DSM 11246 / JCM 15787 / PB90-1).
